Nelfinavir
organism not stated, Comparative Toxicogenomics Database, MeSH D019888

Nelfinavir results in decreased cleavage of protein:
- ATF6 (PMID 21355074)

Nelfinavir results in decreased activity of protein:
- CYP2B6 (PMID 12598790)

Effects on cell and tissue processes:
- Nelfinavir results in decreased apoptotic process, in Cell Line, Tumor (PMID 18000394)
- Nelfinavir results in decreased autophagy, in Cell Line, Tumor (PMID 18000394)
- Nelfinavir results in decreased cell population proliferation, in Cell Line, Tumor (PMID 18000394)
